# Sox8 (SRY (sex determining region Y)-box 8)

Organism: Mus musculus
Source: TRRUST v2
Content: regulatory links found by sentence-based text mining and checked by hand

Activated targets (2):
- Sox10 (SRY (sex determining region Y)-box 10): PMID 22837482
- Sox9 (SRY (sex determining region Y)-box 9): PMID 15056615

Targets, direction not stated (2):
- Amh (anti-Mullerian hormone): PMID 12732652
- Col1a1 (collagen, type I, alpha 1): PMID 15753123
